Reaction catalysed:
- 4-nitrophenyl phosphate + H2O = 4-nitrophenol + phosphate + H(+)
Rhea reactions: 4-nitrophenyl phosphate + H2O = 4-nitrophenol + phosphate + H(+) (RHEA:21664)

This is EC 3.1.3.41, 4-nitrophenylphosphatase.
Class: Hydrolases (EC 3.-.-.-) > Acting on ester bonds (EC 3.1.-.-) > Phosphoric monoester hydrolases (EC 3.1.3.-)
Comments:
- A number of other substances, including phenyl phosphate, 4-nitrophenyl sulfate, acetyl phosphate and glycerol phosphate, are not substrates.
